Left side:
- an alpha-D-GalNAc-(1->3)-[alpha-L-Fuc-(1->2)]-beta-D-Gal-(1->3)-alpha-D-GalNAc-(1->3)-[alpha-L-Fuc-(1->2)]-beta-D-Gal-(1->4)-beta-D-GlcNAc derivative [α-D-GalNAc-(1→3)-[α-L-Fuc-(1→2)]-β-D-Gal-(1→3)-α-D-GalNAc-(1→3)-[α-L-Fuc-(1→2)]-β-D-Gal-(1→4)-β-D-GlcNAc]: CHEBI:232502; formula C48H80N3O34R, charge 0; SMILES *O[C@@H]1O[C@H](CO)[C@@H](O[C@@H]2O[C@H](CO)[C@H](O)[C@H](O[C@H]3O[C@H](CO)[C@H](O)[C@H](O[C@@H]4O[C@H](CO)[C@H](O)[C@H](O[C@H]5O[C@H](CO)[C@H](O)[C@H](O)[C@H]5NC(C)=O)[C@H]4O[C@@H]4O[C@@H](C)[C@@H](O)[C@@H](O)[C@@H]4O)[C@H]3NC(C)=O)[C@H]2O[C@@H]2O[C@@H](C)[C@@H](O)[C@@H](O)[C@@H]2O)[C@H](O)[C@H]1NC(C)=O
- H2O [water]: CHEBI:15377; formula H2O, charge 0; SMILES O
Right side:
- an alpha-L-Fuc-(1->2)-beta-D-Gal-(1->3)-alpha-D-GalNAc-(1->3)-[alpha-L-Fuc-(1->2)]-beta-D-Gal-(1->4)-beta-D-GlcNAc derivative [α-L-Fuc-(1→2)-β-D-Gal-(1→3)-α-D-GalNAc-(1→3)-[α-L-Fuc-(1→2)]-β-D-Gal-(1→4)-β-D-GlcNAc]: CHEBI:232503; formula C40H67N2O29R, charge 0; SMILES *O[C@@H]1O[C@H](CO)[C@@H](O[C@@H]2O[C@H](CO)[C@H](O)[C@H](O[C@H]3O[C@H](CO)[C@H](O)[C@H](O[C@@H]4O[C@H](CO)[C@H](O)[C@H](O)[C@H]4O[C@@H]4O[C@@H](C)[C@@H](O)[C@@H](O)[C@@H]4O)[C@H]3NC(C)=O)[C@H]2O[C@@H]2O[C@@H](C)[C@@H](O)[C@@H](O)[C@@H]2O)[C@H](O)[C@H]1NC(C)=O
- N-acetyl-D-galactosamine: CHEBI:28037; formula C8H15NO6, charge 0; SMILES CC(=O)N[C@H]1C(O)O[C@H](CO)[C@H](O)[C@@H]1O
Reaction SMILES (left to right): *O[C@@H]1O[C@H](CO)[C@@H](O[C@@H]2O[C@H](CO)[C@H](O)[C@H](O[C@H]3O[C@H](CO)[C@H](O)[C@H](O[C@@H]4O[C@H](CO)[C@H](O)[C@H](O[C@H]5O[C@H](CO)[C@H](O)[C@H](O)[C@H]5NC(C)=O)[C@H]4O[C@@H]4O[C@@H](C)[C@@H](O)[C@@H](O)[C@@H]4O)[C@H]3NC(C)=O)[C@H]2O[C@@H]2O[C@@H](C)[C@@H](O)[C@@H](O)[C@@H]2O)[C@H](O)[C@H]1NC(C)=O.[H]O[H]>>*O[C@@H]1O[C@H](CO)[C@@H](O[C@@H]2O[C@H](CO)[C@H](O)[C@H](O[C@H]3O[C@H](CO)[C@H](O)[C@H](O[C@@H]4O[C@H](CO)[C@H](O)[C@H](O)[C@H]4O[C@@H]4O[C@@H](C)[C@@H](O)[C@@H](O)[C@@H]4O)[C@H]3NC(C)=O)[C@H]2O[C@@H]2O[C@@H](C)[C@@H](O)[C@@H](O)[C@@H]2O)[C@H](O)[C@H]1NC(C)=O.CC(=O)N[C@H]1C(O)O[C@H](CO)[C@H](O)[C@@H]1O
Status: approved, chemically balanced.

Literature: PMID:38684911

These participants make up RHEA:82791: an alpha-D-GalNAc-(1->3)-[alpha-L-Fuc-(1->2)]-beta-D-Gal-(1->3)-alpha-D-GalNAc-(1->3)-[alpha-L-Fuc-(1->2)]-beta-D-Gal-(1->4)-beta-D-GlcNAc derivative + H2O = an alpha-L-Fuc-(1->2)-beta-D-Gal-(1->3)-alpha-D-GalNAc-(1->3)-[alpha-L-Fuc-(1->2)]-beta-D-Gal-(1->4)-beta-D-GlcNAc derivative + N-acetyl-D-galactosamine
